ATM (ATM serine/threonine kinase)
Homo sapiens, iPTMnet

Substrates (phosphorylation sites) (101):
- TRIM28 (tripartite motif containing 28): S824 (neXtProt); S824 (RLIMS-P); S824 (UniProt); PMID 16862143, 23096706, 22205726
- KHDC3L (KH domain containing 3 like, subcortical maternal complex member): T145 (SIGNOR); T156 (SIGNOR); T145 (UniProt); T156 (UniProt); PMID 31609975
- CHUK (component of inhibitor of nuclear factor kappa B kinase complex): S473 (neXtProt); PMID 17700524
- ATF2 (activating transcription factor 2): S490 (neXtProt); S498 (neXtProt); S490 (SIGNOR); S498 (SIGNOR); S490 (UniProt); S498 (UniProt); PMID 15916964
- EIF4EBP1 (eukaryotic translation initiation factor 4E binding protein 1): S112 (HPRD); S94 (neXtProt); S112 (SIGNOR); PMID 11146653, 12588975, 18212344, 9806882, 10608806
- TTC5 (tetratricopeptide repeat domain 5): S203 (neXtProt); S203 (SIGNOR); PMID 15448695
- RBBP8 (RB binding protein 8, endonuclease): S664 (HPRD); S745 (HPRD); S664 (SIGNOR); S745 (SIGNOR); S664 (UniProt); S745 (UniProt); PMID 10910365, 11689934
- ABL1 (ABL proto-oncogene 1, non-receptor tyrosine kinase): S446 (HPRD); S465 (neXtProt); S446 (SIGNOR); PMID 9168116
- TERF1 (telomeric repeat binding factor 1): S219 (HPRD); S219 (neXtProt); S219 (RLIMS-P); S367 (RLIMS-P); S219 (SIGNOR); S219 (UniProt); PMID 11375976, 17717821, 22266654
- ATM (ATM serine/threonine kinase): S1893 (HPRD); S1981 (HPRD); S1987 (HPRD); S367 (HPRD); S440 (HPRD); S1893 (neXtProt); S1981 (neXtProt); S367 (neXtProt); S1981 (RLIMS-P); S1893 (SIGNOR); S1981 (SIGNOR); S2996 (SIGNOR); S367 (SIGNOR); S1893 (UniProt); S1981 (UniProt); S367 (UniProt); PMID 16858402, 12556884, 15159397, 16293623, 16906133, 17486112, 18691976, 10608806, 15269180, 15498871, 16426903, 17200553 and 8 more
- BID (BH3 interacting domain death agonist): S78 (neXtProt); PMID 16122425, 16122426
- NOP53 (NOP53 ribosome biogenesis factor): S233 (SIGNOR); T289 (SIGNOR); PMID 27829214
- CREB1 (cAMP responsive element binding protein 1): S111 (HPRD); S121 (HPRD); T100 (HPRD); S107 (HPRD); S97 (HPRD); S107 (SIGNOR); S97 (SIGNOR); PMID 15073328, 16293623
- RRM2B (ribonucleotide reductase regulatory TP53 inducible subunit M2B): S72 (neXtProt); S72 (SIGNOR); PMID 19015526
- CDKN1B (cyclin dependent kinase inhibitor 1B): S140 (RLIMS-P); PMID 27611996
- DCLRE1C (DNA cross-link repair 1C): S516 (HPRD); S534 (HPRD); S538 (HPRD); S553 (HPRD); S562 (HPRD); S645 (HPRD); T251 (HPRD); T91 (HPRD); S396 (HPRD); S414 (HPRD); S418 (HPRD); S433 (HPRD); S442 (HPRD); S525 (HPRD); T131 (HPRD); S401 (HPRD); S419 (HPRD); S423 (HPRD); S438 (HPRD); S447 (HPRD); S530 (HPRD); T136 (HPRD); S503 (neXtProt); S516 (neXtProt); S645 (neXtProt); S503 (SIGNOR); S516 (SIGNOR); S645 (SIGNOR); S645 (UniProt); PMID 15723659, 15574327, 16874298, 15468306
- AVEN (apoptosis and caspase activation inhibitor): S135 (neXtProt); S308 (neXtProt); PMID 18571408
- CCDC6 (coiled-coil domain containing 6): T434 (SIGNOR); PMID 23108047
- FBXO31 (F-box protein 31): S278 (neXtProt); S278 (SIGNOR); S278 (UniProt); PMID 19412162
- AATF (apoptosis antagonizing transcription factor): S189 (neXtProt); S189 (SIGNOR); PMID 17157788
- RAD17 (RAD17 checkpoint clamp loader component): S646 (HPRD); S656 (HPRD); S635 (HPRD); S645 (HPRD); S470 (HPRD); S480 (HPRD); S549 (HPRD); S559 (HPRD); S646 (neXtProt); S656 (neXtProt); S646 (SIGNOR); S656 (SIGNOR); S646 (UniProt); S656 (UniProt); PMID 10608806, 11418864
- MDM2 (MDM2 proto-oncogene): S401 (HPRD); S386 (neXtProt); S395 (neXtProt); S429 (neXtProt); S395 (RLIMS-P); S386 (SIGNOR); S395 (SIGNOR); S429 (SIGNOR); S386 (UniProt); S395 (UniProt); S407 (UniProt); S425 (UniProt); S429 (UniProt); T419 (UniProt); PMID 11331603, 19816404, 22976441, 17936559
- NFAT5 (nuclear factor of activated T cells 5): S1197 (SIGNOR); S1247 (SIGNOR); S1367 (SIGNOR); PMID 15173573
- DBF4 (DBF4-CDC7 kinase regulatory subunit): S539 (neXtProt); S502 (SIGNOR); S539 (SIGNOR); T449 (SIGNOR); PMID 22123827
- PEX5 (peroxisomal biogenesis factor 5): S141 (SIGNOR); S141 (UniProt); PMID 26344566
- RAD9A (RAD9 checkpoint clamp component A): S272 (HPRD); S272 (neXtProt); S272 (SIGNOR); PMID 11278446, 12709442, 18669648
- BLM (BLM RecQ like helicase): T122 (neXtProt); T99 (neXtProt); T99 (SIGNOR); PMID 14729972, 12034743
- NUSAP1 (nucleolar and spindle associated protein 1): S124 (UniProt); PMID 21130744
- SNAI1 (snail family transcriptional repressor 1): S100 (RLIMS-P); PMID 23891091
- TAOK3 (TAO kinase 3): S324 (neXtProt); S324 (UniProt); PMID 17396146
- RFWD3 (ring finger and WD repeat domain 3): S46 (UniProt); S63 (UniProt); PMID 20173098
- NABP2 (nucleic acid binding protein 2): T117 (neXtProt); T117 (UniProt); PMID 18449195
- MRE11 (MRE11 double strand break repair nuclease): S264 (HPRD); S264 (neXtProt); S264 (SIGNOR); PMID 10608806
- FANCD2 (FA complementation group D2): S1257 (HPRD); S222 (HPRD); S222 (neXtProt); S1401 (SIGNOR); S1404 (SIGNOR); S1407 (SIGNOR); S222 (SIGNOR); S1404 (UniProt); S222 (UniProt); PMID 12086603, 20068231
- FANCI (FA complementation group I): S730 (SIGNOR); PMID 17412408
- CHEK2 (checkpoint kinase 2): S19 (HPRD); S28 (HPRD); S33 (HPRD); S35 (HPRD); S50 (HPRD); T26 (HPRD); T68 (HPRD); S357 (neXtProt); T68 (neXtProt); S19 (SIGNOR); S28 (SIGNOR); S33 (SIGNOR); S35 (SIGNOR); S50 (SIGNOR); T26 (SIGNOR); T68 (SIGNOR); T68 (UniProt); PMID 10973490, 12024051, 12493754, 11901158, 12242661, 16794575
- KHSRP (KH-type splicing regulatory protein): S132 (neXtProt); S274 (neXtProt); S670 (neXtProt); S274 (SIGNOR); S670 (SIGNOR); PMID 21329876
- WRN (WRN RecQ like helicase): S1141 (HPRD); S1292 (HPRD); S1141 (neXtProt); PMID 10839545, 11252893, 10608806
- C1QBP (complement C1q binding protein): S150 (neXtProt); PMID 18070599
- PPP2R2A (protein phosphatase 2 regulatory subunit Balpha): S400 (neXtProt); PMID 22466704
- PRKDC (protein kinase, DNA-activated, catalytic subunit): T2609 (SIGNOR); PMID 17189255
- RPA2 (replication protein A2): T21 (neXtProt); T21 (SIGNOR); PMID 14872059
- PIDD1 (p53-induced death domain protein 1): T788 (neXtProt); T788 (SIGNOR); PMID 22854598
- CHD4 (chromodomain helicase DNA binding protein 4): S1349 (neXtProt); PMID 21219611
- UIMC1 (ubiquitin interaction motif containing 1): S205 (neXtProt); S402 (neXtProt); PMID 17621610
- ABRAXAS1 (abraxas 1, BRCA1 A complex subunit): S404 (SIGNOR); S406 (SIGNOR); PMID 26778126
- RELA (RELA proto-oncogene, NF-kB subunit): S547 (RLIMS-P); PMID 22715377
- TBL2 (transducin beta like 2): T433 (UniProt); PMID 17525332
- HIF1A (hypoxia inducible factor 1 subunit alpha): S696 (neXtProt); S696 (SIGNOR); PMID 21095582
- NHEJ1 (non-homologous end joining factor 1): S251 (SIGNOR); PMID 18644470
- XPA (XPA, DNA damage recognition and repair factor): S173 (HPRD); S196 (HPRD); PMID 16540648
- SMC1A (structural maintenance of chromosomes 1A): S957 (HPRD); S966 (HPRD); S957 (neXtProt); S966 (neXtProt); S957 (SIGNOR); S966 (SIGNOR); S957 (UniProt); S966 (UniProt); PMID 15302935, 18077418, 18452278, 18669648, 20068231, 11877377, 9789013, 11877376
- SMAD1 (SMAD family member 1): S239 (neXtProt); S239 (SIGNOR); PMID 22588298
- ZNF148 (zinc finger protein 148): S202 (SIGNOR); PMID 17560543
- PPP1R2 (protein phosphatase 1 regulatory inhibitor subunit 2): S44 (neXtProt); S44 (SIGNOR); S44 (UniProt); PMID 18250156
- CCAR2 (cell cycle and apoptosis regulator 2): T454 (SIGNOR); T454 (UniProt); PMID 22735644
- ERCC6 (ERCC excision repair 6, chromatin remodeling factor): S10 (UniProt); PMID 29203878
- PNKP (polynucleotide kinase 3'-phosphatase): S114 (SIGNOR); S126 (SIGNOR); PMID 21824916
- SP1 (Sp1 transcription factor): S101 (neXtProt); S101 (SIGNOR); S101 (UniProt); PMID 17609267, 18619531, 18171990
- TRIM24 (tripartite motif containing 24): S768 (UniProt); PMID 18669648
- POLL (DNA polymerase lambda): T204 (SIGNOR); PMID 28109743
- PAN2 (poly(A) specific ribonuclease subunit PAN2): S1003 (SIGNOR); PMID 33097710
- SMC3 (structural maintenance of chromosomes 3): S1083 (neXtProt); S1083 (SIGNOR); PMID 18442975
- UFL1 (UFM1 specific ligase 1): S462 (SIGNOR); S462 (UniProt); PMID 30886146
- E2F1 (E2F transcription factor 1): S31 (HPRD); S31 (neXtProt); PMID 11459832
- H2AX (H2A.X variant histone): S140 (HPRD); S140 (neXtProt); S140 (SIGNOR); S140 (UniProt); PMID 11571274, 11893489, 20068231, 9488723, 18158901, 21690091, 10477747
- FUS (FUS DNA/RNA binding protein): S42 (UniProt); PMID 18620545
- BUB1 (BUB1 mitotic checkpoint serine/threonine kinase): S314 (SIGNOR); PMID 22099307
- TP63 (tumor protein p63): S477 (SIGNOR); S560 (SIGNOR); T491 (SIGNOR); PMID 18769144
- DAXX (death domain associated protein): S564 (neXtProt); S564 (SIGNOR); PMID 23405218
- MDM4 (MDM4 regulator of p53): S403 (HPRD); S403 (neXtProt); S342 (SIGNOR); S367 (SIGNOR); S403 (SIGNOR); PMID 15788536, 16163388, 16511560, 16943424
- NBN (nibrin): S278 (HPRD); S343 (HPRD); S397 (HPRD); S278 (neXtProt); S343 (neXtProt); S278 (RLIMS-P); S343 (RLIMS-P); S278 (SIGNOR); S343 (SIGNOR); S397 (SIGNOR); S615 (SIGNOR); S278 (UniProt); S343 (UniProt); PMID 10839544, 10608806, 10839545, 11252893, 18669648, 19413330, 20068231, 10766245, 12861053, 10802669
- VCPIP1 (valosin containing protein interacting protein 1): S1207 (UniProt); PMID 32649882
- HNF1A (HNF1 homeobox A): S249 (SIGNOR); PMID 24821553
- CEP164 (centrosomal protein 164): S186 (UniProt); PMID 18283122
- TERF2 (telomeric repeat binding factor 2): T230 (UniProt); PMID 16223874
- CHEK1 (checkpoint kinase 1): S317 (neXtProt); S345 (neXtProt); S317 (SIGNOR); S345 (SIGNOR); S317 (UniProt); S345 (UniProt); PMID 12676583, 20068082, 11390642, 10859164
- SIAH1 (siah E3 ubiquitin protein ligase 1): S19 (neXtProt); S19 (SIGNOR); S19 (UniProt); PMID 18536714
- APLF (aprataxin and PNKP like factor): S116 (RLIMS-P); S116 (UniProt); PMID 23449221, 17507382
- TDP1 (tyrosyl-DNA phosphodiesterase 1): S91 (neXtProt); S81 (SIGNOR); PMID 19851285
- FANCA (FA complementation group A): S1449 (SIGNOR); PMID 19109555
- STK11 (serine/threonine kinase 11): T363 (HPRD); T363 (neXtProt); T363 (SIGNOR); T367 (SIGNOR); T363 (UniProt); PMID 11853558, 12234250, 12805220
- WRAP53 (WD repeat containing antisense to TP53): S64 (SIGNOR); S64 (UniProt); PMID 27715493, 23186163
- USP10 (ubiquitin specific peptidase 10): S337 (UniProt); T42 (UniProt); PMID 20096447
- MDC1 (mediator of DNA damage checkpoint 1): T719 (neXtProt); T4 (UniProt); PMID 18006705, 22234877
- UBQLN4 (ubiquilin 4): S318 (SIGNOR); S318 (UniProt); PMID 30612738
- RASSF1 (Ras association domain family member 1): S135 (neXtProt); S135 (SIGNOR); PMID 10608806, 19962312
- TP53 (tumor protein p53): S15 (HPRD); S20 (HPRD); S33 (HPRD); S37 (HPRD); S46 (HPRD); S9 (HPRD); S15 (neXtProt); S46 (neXtProt); S15 (RLIMS-P); S15 (SIGNOR); S20 (SIGNOR); S46 (SIGNOR); S9 (SIGNOR); S15 (UniProt); PMID 10673501, 10864201, 11551930, 11709713, 11875057, 15159397, 16906133, 9765199, 9843217, 11780126, 9733515, 20123963 and 8 more
- TOPBP1 (DNA topoisomerase II binding protein 1): S1138 (HPRD); S492 (HPRD); S554 (HPRD); S853 (HPRD); T1062 (HPRD); S1138 (neXtProt); S492 (neXtProt); S554 (neXtProt); S853 (neXtProt); T1062 (neXtProt); PMID 11756551, 18077418
- MCM3 (minichromosome maintenance complex component 3): S535 (neXtProt); S728 (neXtProt); S535 (SIGNOR); S535 (UniProt); PMID 15210935, 17244605
- TP53BP1 (tumor protein p53 binding protein 1): S25 (HPRD); S29 (HPRD); S6 (HPRD); S784 (HPRD); S1219 (SIGNOR); S25 (SIGNOR); S29 (SIGNOR); S6 (SIGNOR); S784 (SIGNOR); S831 (SIGNOR); T302 (SIGNOR); PMID 12447390, 12697768, 18077418, 22621922
- IKBKG (inhibitor of nuclear factor kappa B kinase regulatory subunit gamma): S85 (neXtProt); S85 (SIGNOR); S85 (UniProt); PMID 16497931
- SMARCC2 (SWI/SNF related BAF chromatin remodeling complex subunit C2): S969 (neXtProt); PMID 19525936
- ZNF420 (zinc finger protein 420): S68 (SIGNOR); PMID 19377469
- TAOK1 (TAO kinase 1): S990 (SIGNOR); T643 (SIGNOR); T785 (SIGNOR); PMID 17396146
- DYRK2 (dual specificity tyrosine phosphorylation regulated kinase 2): S442 (neXtProt); T106 (neXtProt); S442 (UniProt); T106 (UniProt); PMID 19965871
- COP1 (COP1 E3 ubiquitin ligase): S387 (neXtProt); S387 (SIGNOR); PMID 16931761
- RAD50 (RAD50 double strand break repair protein): S635 (SIGNOR); PMID 17570479
- FBXW7 (F-box and WD repeat domain containing 7): S26 (SIGNOR); S26 (UniProt); PMID 26774286
- BRCA1 (BRCA1 DNA repair associated): S1189 (HPRD); S1330 (HPRD); S1387 (HPRD); S1423 (HPRD); S1457 (HPRD); S1466 (HPRD); S1524 (HPRD); S1542 (HPRD); S284 (HPRD); S320 (HPRD); S353 (HPRD); S420 (HPRD); S438 (HPRD); S1142 (HPRD); S1283 (HPRD); S1340 (HPRD); S1376 (HPRD); S1410 (HPRD); S1477 (HPRD); S1495 (HPRD); S1387 (neXtProt); S1423 (neXtProt); S1524 (neXtProt); S1330 (SIGNOR); S1387 (SIGNOR); S1423 (SIGNOR); S1457 (SIGNOR); S1466 (SIGNOR); S1497 (SIGNOR); S1524 (SIGNOR); S1542 (SIGNOR); S1387 (UniProt); S1423 (UniProt); S1524 (UniProt); PMID 10550055, 19651622, 20068231, 11278964, 10866324, 15159397, 10608806, 12183412, 19683496, 11114888, 21144835
- EP300 (EP300 lysine acetyltransferase): S106 (neXtProt); S106 (SIGNOR); PMID 20471956
